A KEGG ortholog group

This ortholog is 3alpha-hydroxysteroid 3-dehydrogenase.
KEGG ortholog K19811
Symbol: hsdA
EC: 1.1.1.357
